Tetrahydrofolate biosynthesis (Dmel)
Organism: Drosophila melanogaster
Type: Gene Ontology causal activity model
Gene products: Dhfr

Activities:
1. folate reductase activity, enabled by Dhfr [sequence similarity: GO_REF:0000024]
   folate(2-) => dihydrofolate(2-) [GO_REF:0000024]
   occurs in: cytosol [GO_REF:0000024]
   part of: tetrahydrofolate biosynthetic process [GO_REF:0000024]
2. dihydrofolate reductase activity, enabled by Dhfr [direct assay: PMID 2116172]
   dihydrofolate(2-) => (6S)-5,6,7,8-tetrahydrofolate(2-) [PMID 2116172]
   occurs in: cytosol [GO_REF:0000024]
   part of: tetrahydrofolate biosynthetic process [GO_REF:0000024]
3. folic acid transmembrane transporter activity, enabled by protein
   folate(2-) => folate(2-)
   occurs in: plasma membrane
   part of: folate transmembrane transport